Caption: Various physiological molecules of the central nervous system (CNS) act through the Akt signaling pathway. The pivotal role of the Akt signaling pathway in CNS myelination is evident. See text for details and references. Cbl = cobalamin; ECM = extracellular matrix; EGF = epidermal growth factor; IGF = insulin-like growth factor; mTORC = mammalian target of rapamycin complex; NRG = neuregulin; ODC = oligodendrocyte; PrPC = normal cellular prion protein.
Paper: Newly Identified Deficiencies in the Multiple Sclerosis Central Nervous System and Their Impact on the Remyelination Failure. Giuseppe Scalabrino. Biomedicines. 2022 Apr;10(4):815. PMC9026986, F2
Pathway figure: Newly Identified Deficiencies in the Multiple Sclerosis Central Nervous System and Their Impact on the Remyelination Failure
